Antioxidant mechanism of GSH and Cys
Exploring cysteine regulation in cancer cell survival with a highly specific “Lock and Key” fluorescent probe for cysteine †Electronic supplementary information (ESI) available: Synthesis, experimental procedures, supplemental spectra and imaging data, and 1H-, 13C-NMR, and MS spectra. See DOI: 10.1039/c9sc02618e . Jing Liu, et al. Chem Sci. 2019 Nov 21;10(43):10065-10071. PMC6991186, SF1

. Antioxidant mechanism of GSH and Cys. Most cells cannot directly take up extracellular GSH and GSSG (oxidized form of GSH), mainly coming from liver via the methionine (Met)-relevant trans-sulfuration pathway other than diet. GSH and GSSG are cleaved extracellularly by γ-glutamyl transpeptidase (GGT) and dipeptidases (DPs) to form Cys and Cys2 (oxidized form of Cys). Cys is unstable and easily auto-oxidized to Cys2. Cys and Cys2 can be taken up by cells via ACS transporter and system xc–, respectively, and the latter dominates for most of the cells. Once inside the cell, Cys2 is reduced by Txnrd1 to Cys that protects cells from lipid peroxidation by removing ROS. Intracellular GSH is synthesized from its precursor amino acids catalyzed by glutamate–cysteine ligase (GCL) and GSH synthetase (GS). GSH protects cells from oxidative damage by removing ROS, and the resulting GSSG can be reduced to GSH by GSH reductase (GR). Both GSH and GSSG can be exported out of cells by the multidrug resistance protein (Mrp) transporter.

Candidate Homo sapiens genes, from OCR of the figure and alias matching: GGT1, GGTLC5P, GGTLC3, GGT2P, GGTLC4P, PDSS1, TXNRD1, ABCC1, MARCKSL1, WLS, GCLC, GCA, GMCL1, GMCL2, GNAS, GNAL
